Caption: Hippo signaling restrains Yki-accelerated cell division in response to injury. Schematic shows the transition of ISCs between normal homeostasis, which occurs in the absence of injury, and acute regeneration following injury. Upon damage, the Hippo pathway ligand, Ds, no longer activates Hippo signaling in ISCs, allowing Yki to activate downstream targets. One of these targets is the Upd/Os cytokine, which stimulates proliferation of ISCs/Ebs through the JAK/STAT pathway. When ee and EC progeny are regenerated, Hippo signaling acts as a brake, cytokine production slows and the system returns to the homeostatic state.
Paper: The Hippo tumor suppressor pathway regulates intestinal stem cell regeneration. Phillip Karpowicz, et al. Development. 2010 Dec 15;137(24):4135-4145. PMC2990205, F7
Pathway figure: Hippo signaling restrains Yki-accelerated cell division in response to injury
